Pathway figure: Proposed model of IL-1 signaling in prostate
Paper: IL-1 induces IGF-dependent epithelial proliferation in organ development and reactive hyperplasia. Travis J. Jerde, et al. Sci Signal. ;2(86):ra49-ra49. PMC2949294, F7
Text mining of the figure suggests these Homo sapiens genes: PIK3R5, PIK3CA, TYK2, JAK2, PIK3CG, PIK3R6, STAT3, JAK1, JAK3, PIK3R4, IL1B, PIK3CB, PIK3CD, IL1A, AKT2, AKT3, PIK3R3, AKT1

Caption: Proposed model of IL-1 signaling in prostate. IL-1 family members expressed in the epithelium during prostate development or either epithelium or leukocytes during inflammation signal to the stroma where IL-1R1 is present. Stimulation of IL-1R1 activates Jak-STAT signaling, leading to the expression of genes, including (but not limited to) IGF. IGF signals to the epithelium in both developing and hyperplastic prostates, resulting in PI3K-Akt pathway activation, epithelial proliferation, and tissue expansion.
